MNXR206471: reaction in the MetaNetX namespace

Reaction: pitavastatin-lactone + 2 H2O = pitavastatin
Not balanced or not checked.
Compounds:
- pitavastatin-lactone (MNXM1583021; vmhM:ptvstlac), C50H44CaF2N2O6, charge 2, SMILES O=C1CC(O)CC(/C=C/C2=C(C3=CC=C(F)C=C3)C3=CC=CC=C3N=C2C2CC2)O1.O=C1CC(O)CC(C=CC2=C(C3=CC=C(F)C=C3)C3=CC=CC=C3N=C2C2CC2)O1.[Ca+2]
- H2O (WATER; mnx:WATER), H2O, charge 0, SMILES [H]O[H]
- pitavastatin (MNXM160293; chebi:32020), C25H24FNO4, charge 0, SMILES O=C(O)C[C@H](O)C[C@H](O)/C=C/C1=C(C2=CC=C(F)C=C2)C2=CC=CC=C2N=C1C1CC1

The same reaction in each source database:
- VMH PTVSThc: 2 Water + pitavastatin-lactone => 2 h + pitavastatin
